spoIIIAG to spoIIIAH operon
Bacillus subtilis 168, SubtiWiki

Genes in order:
1. spoIIIAG (BSU_24370): component of a type III secretion system
2. spoIIIAH (BSU_24360): part of the transmembrane channel linking the mother cell and the forespore

Sigma factor: sigE
Repressed by: spoIIID
